rhodoquinone-10 biosynthesis

Organisms with evidence: Arenicola marina, Crassostrea gigas, Fasciola hepatica, Lymnaea stagnalis, Mytilus edulis, Rhodospirillum rubrum
Source: MetaCyc

Identifier: PWY-5888
Pathway class: Rhodoquinone Biosynthesis
Expected taxonomic range: Bivalvia; Gastropoda; Ostreoida; Polychaeta; Platyhelminthes; Rhodospirillales
References: PMID 4795616, 19933361, 811785, 2843227, 22194448, 14293762, 5796154, 14285535, 8537365, 8946387

Summary:
General Background

Rhodoquinone (RQ) is a modified ubiquinone, where the methoxyl group in position 3 is replaced by an amino group. The compound was originally isolated from Rhodospirillum rubrum [PMID 14293762, 14285535], where is it used for the reduction of fumarate to succinate under anaerobic conditions.

Rhodoquinone is not limited to prokaryotes. It was soon discovered that some eukaryotic parasites such as the nematodes Ascaris suum and Ascaris lumbricoides [PMID 5796154, 811785], as well as parasitic helminths [PMID 4795616] also contain rhodoquinone, which is essential for fumarate reduction under anaerobic conditions [PMID 2843227]. Later it was shown that rhodoquinone is present in all eukaryotes that reduce fumarate during anoxia, including freshwater snails, mussels, lugworms, and oysters [PMID 8537365].

It has been suggested that rhodoquinone is synthesized from ubiquinone [PMID 14285535, 14293762, 19933361]. However, the enzyme(s) that catalyze this conversion have not been described.

About This Pathway

The original rhodoquinone isolated from Rhodospirillum rubrum was rhodoquinone-10, with a side chain containing 10 prenyl units (as reported in [PMID 14293762]). rhodoquinone-10 was also detected in several eukaryotes that are subjected to anaerobic conditions, including the liver fluke Fasciola hepatica [PMID 8946387], the mussel Mytilus edulis, the lugworm Arenicola marina, the oyster Crassostrea gigas, and the snail Lymnaea stagnalis [PMID 8537365].

Ubiquinone has beenv shown to be an intermediate in the rhodoquinone pathway of Rhodospirillum rubrum [PMID 19933361]. A gene involved in rhodoquinone-10 biosynthesis, named rquA, has been identified in Rhodospirillum rubrum [PMID 22194448]. A deletion or mutation of the gene results in absence of rhodoquinone in the cells. The protein shares sequence and predicted secondary structure similarities with class I S-adenosylmethionine (SAM)-dependent methyltransferases.However, the exact role of the enzyme is not yet known.

Reaction steps:
1. ubiquinone-10 + ammonium + H2O => rhodoquinone-10 + CO2 (RXN-9354)
   no enzyme is linked to this step in the database
